Regulon: Nfa3720 regulon
Species: Rhodococcus opacus B4
Database: RegPrecise 3
Biological process: Multidrug resistance; Multidrug efflux
Regulator family: GntR/Others
Regulator locus tag: ROP_66420
Regulog: Nfa3720 - Nocardiaceae
Regulator type: Transcription factor
Size: 3 genes in 1 operons
Method: comparative genomics reconstruction; positions are relative to the first gene's start codon

Regulated operons:
- Nfa3720-lp_2743-lp_2744. Site: TATGGTTCATTACATGAGTAATGAACCGAT at -51 (score 7). Genes: Nfa3720 (ROP_66420): Transcriptional regulator, GntR family; lp_2743 (ROP_66410): ABC-type multidrug transport system, ATPase component; lp_2744 (ROP_66400): ABC-type multidrug transport system, permease component.
